(enterobacterial common antigen)x4 core oligosaccharide lipid A (cpd15457) in ModelSEED biochemistry

formula C234H389N11O134P4R, charge -13, mass 6595.0; SMILES *O[C@@H]1[C@@H](O)[C@@H](O[C@H]2[C@H](O)[C@H](NC(C)=O)[C@H](O[C@H]3[C@H](O)[C@@H](NC(C)=O)[C@@H](O[C@@H]4[C@@H](O)[C@@H](O[C@H]5[C@H](O)[C@H](NC(C)=O)[C@H](O[C@H]6[C@H](O)[C@@H](NC(C)=O)[C@@H](O[C@@H]7[C@@H](O)[C@@H](O[C@H]8[C@H](O)[C@H](NC(C)=O)[C@H](O[C@H]9[C@H](O)[C@@H](NC(C)=O)[C@@H](OC[C@H](O)[C@H]%10O[C@H](OC[C@H]%11O[C@H](O[C@H]%12[C@@H](O[C@@H]%13[C@@H](O)[C@@H](O[C@@H]%14[C@H](O)[C@H](O[C@@H]%15[C@H](O)[C@@H](O[C@H]%16[C@@H]([C@H](O)CO)O[C@@](OC[C@H]%17O[C@@H](OC[C@H]%18O[C@H](OP(=O)([O-])[O-])[C@H](NC(=O)C[C@H](O)CCCCCCCCCCC)[C@@H](OC(=O)C[C@H](O)CCCCCCCCCCC)[C@@H]%18O)[C@H](NC(=O)C[C@@H](CCCCCCCCCCC)OC(=O)CCCCCCCCCCC)[C@@H](OC(=O)C[C@@H](CCCCCCCCCCC)OC(=O)CCCCCCCCCCCCC)[C@@H]%17OP(=O)([O-])[O-])(C(=O)[O-])C[C@H]%16O[C@]%16(C(=O)[O-])C[C@@H](O)[C@@H](O)[C@@H]([C@H](O)CO)O%16)O[C@H]([C@@H](O)CO)[C@H]%15OP(=O)([O-])[O-])O[C@H]([C@H](O)CO[C@H]%15O[C@H]([C@@H](O)CO)[C@@H](O)[C@H](O)[C@@H]%15O)[C@H]%14OP(=O)([O-])[O-])O[C@H](CO[C@H]%14O[C@H](CO)[C@H](O)[C@H](O)[C@H]%14O)[C@H]%13O)O[C@H](CO)[C@@H](O)[C@@H]%12O)[C@H](O)[C@@H](O)[C@@H]%11O)[C@@H](O)[C@@H](O)[C@@H]%10O)O[C@H]9CO)O[C@@H]8C(=O)[O-])O[C@H](C)[C@@H]7NC(C)=O)O[C@@H]6CO)O[C@@H]5C(=O)[O-])O[C@H](C)[C@@H]4NC(C)=O)O[C@@H]3CO)O[C@@H]2C(=O)[O-])O[C@H](C)[C@@H]1NC(C)=O

Synonyms: (enterobacterial common antigen)4-core oligosaccharide-lipid A; ECA(LPS) (E. coli K-12 core type); ECA-lipopolysaccharide (E. coli K-12 core type); ECALPS (E. coli K-12 core type); enterobacterial common antigen-core oligosaccharide-lipid A (E. coli K-12 core type)

MetaCyc CPD0-2294; BiGG eca4colipa

Formed in:
- (enterobacterial common antigen)x4 core oligosaccharide lipid A [outside] <=> (enterobacterial common antigen)x4 core oligosaccharide lipid A [inside] (rxn08406)
- 4 H+ + core oligosaccharide lipid A + (enterobacterial common antigen)x4 undecaprenyl-diphosphate <=> Bactoprenyl diphosphate + (enterobacterial common antigen)x4 core oligosaccharide lipid A (rxn08407)
- core oligosaccharide-lipid A (E. coli K-12 core type) (no GlcNAc) + enterobacterial common antigen <=> H+ + Bactoprenyl diphosphate + (enterobacterial common antigen)x4 core oligosaccharide lipid A (rxn59892)